1-deoxy-D-xylulose 5-phosphate biosynthesis in Escherichia coli (strain K12)

Class: Metabolic intermediate biosynthesis

Sub-pathway: 1-deoxy-D-xylulose 5-phosphate from D-glyceraldehyde 3-phosphate and pyruvate
Step 1 of 1: 1-deoxy-D-xylulose-5-phosphate synthase, gene dxs (b0420), UniProt P77488, EC 2.2.1.7
  D-glyceraldehyde 3-phosphate + pyruvate + H(+) => 1-deoxy-D-xylulose 5-phosphate + CO2 [RHEA:12605] PMID:9371765, PMID:9482846
  Cofactors: Mg(2+), thiamine diphosphate
  Function: Catalyzes the acyloin condensation reaction between C atoms 2 and 3 of pyruvate and glyceraldehyde 3-phosphate to yield 1-deoxy-D-xylulose-5-phosphate (DXP).
